EC 2.7.1.182: phytol kinase

Reaction catalysed:
- phytol + CTP = phytyl phosphate + CDP + H(+)
Comments:
- The enzyme is found in plants and photosynthetic algae and is involved in phytol salvage.
- It can use UTP as an alternative phosphate donor with lower activity.
Class: Transferases (EC 2.-.-.-) > Transferring phosphorus-containing groups (EC 2.7.-.-) > Phosphotransferases with an alcohol group as acceptor (EC 2.7.1.-)
Rhea reactions: phytol + CTP = phytyl phosphate + CDP + H(+) (RHEA:38055)
Pathways recorded on its proteins:
- Cofactor biosynthesis; tocopherol biosynthesis (9)

Swiss-Prot proteins (9 in 6 organisms):
- Arabidopsis thaliana (Mouse-ear cress): VTE5 (Q9LZ76)
- Glycine max (Soybean) (Glycine hispida): Q2N2K1, Q2N2K2, Q2N2K0
- Oryza sativa subsp. japonica (Rice): Os04g0670700 (Q7XR51), Os01g0832000 (Q5N9J9)
- Synechocystis sp. (strain ATCC 27184 / PCC 6803 / Kazusa): vte5 (P74653)
- Triticum aestivum (Wheat): Q2N2K3
- Zea mays (Maize): Q2N2K4
